Compound: Echothiophate
KEGG compound C06975

## Properties
Formula: C9H23NO3PS
Exact mass: 256.1136
Mol weight: 256.3226

## Classification
Anatomical Therapeutic Chemical (ATC) classification > S SENSORY ORGANS > S01 OPHTHALMOLOGICALS > S01E ANTIGLAUCOMA PREPARATIONS AND MIOTICS > S01EB Parasympathomimetics > S01EB03 Ecothiopate
Drug groups > Neuropsychiatric agent > DG01595  Cholinesterase inhibitor > DG01593  Acetylcholinesterase inhibitor > DG01131  Ecothiopate
Drug groups > Ophthalmic agent > DG03201  Intraocular pressure lowering agent > DG01131  Ecothiopate

## Comment
ATC code: S01EB03
Drug group: DG01131

## Cross-references
CAS: 6736-03-4
PubChem: 9189
ChEBI: 4753
NIKKAJI: J2.248I
